# Cldn1
Organism: Mus musculus
Protein name: Claudin-1

Ligands in cell-cell communication lists:
1. Cldn1 (Claudin-1): listed by CellChatDB v2; CLDN signalling; cell-cell contact; PMID 31942240